Caption: Compounds are highlighted in red if identified from a mass spectrometry analysis of the gut microbiome, and otherwise appear in grey. Reactions with enzyme data in SRS056259Cyc are drawn in blue. The top left inset shows a fraction of the full metabolic map. The middle inset shows a zoom-in of the ‘Secondary Metabolite Degradation’ pathway class. Bottom right inset shows zoom-in on Pathway P562-PWY, ‘myo-, chiro-, and scillo-inositol degradation pathway’, showing four mass-spectrometry identified compounds in red.
Paper: A geographically-diverse collection of 418 human gut microbiome pathway genome databases. Aria S. Hahn, et al. Sci Data. 2017;4:170035. PMC5387927, F3
Pathway figure: A geographically-diverse collection of 418 human gut microbiome pathway genome databases
